# STARD9
Organism: Homo sapiens
Identifier: Q9P2P6
Protein name: StAR-related lipid transfer protein 9

Regulation collected from pathway and interaction resources:
1. PLK1 (Serine/threonine-protein kinase PLK1) inhibits STARD9 [SIGNOR; PMID 25501367]
2. Phosphorylation at Ser312 by PLK1 [SIGNOR; PMID 25501367]

Intercellular roles and location: intracellular